Pathway figure: Alternate complement pathway
Paper: The Genetics of Ultra-Rare Renal Disease. Melissa Muff-Luett, et al. J Pediatr Genet. 2016 Mar;5(1):33-42. PMC4918710, F1
Candidate Homo sapiens genes, from OCR of the figure and alias matching: C3, CFD, CFB, CFH, CFI, C7, C6, C9, THBD

Caption: The alternate complement pathway. The alternative complement cascade is constitutively active. C3 is spontaneously cleaved to C3b which then can enter into the C3 amplification loop in which C3 convertase (C3bBb) is generated and subsequently cleaves additional C3 into C3a and C3b leading to rapid amplification of C3b. C3b binds to C3 convertase to form C5 convertase (C3bBbC3b) which then enters the terminal complement cascade in which C5 forms C5a, an anaphylotoxin, and C5b which goes on to form the membrane attack complex. Regulation of the alternative complement cascade is controlled with CFH down regulation of the C3 amplification loop and through FI mediated inactivation of C3 to iC3b. Additionally MCP and THBD act to negatively regulate the alternate pathway at the level of the endothelium. These proteins which serve to inhibit the alternative pathway are labeled in red. CFB, which is cleaved by CFD, serve to generate C3 convertase in the C3 amplification loop. C3NeFs are autoantibodies which stabilize the amplification loop and result in persistent activation of the alternative pathway. The proteins involved in activation of the alternative pathway are labeled in green. C3, complement C3; C3NeF, C3 nephritic factor; CFB, complement factor B; CFD, complement factor D; CFH, complement factor H; CFI, complement factor I; MCP, membrane cofactor protein; THBD, thrombomodulin.
